Esco1, establishment of cohesion 1 homolog 1 (S. cerevisiae) (Mus musculus)
============================================================

Lipid-related gene in the LIPID MAPS Proteome Database (LMP006035). Gene ID 77805. UniProt Q69Z69.

Synonyms: A930014I12Rik
Alternate names: N-acetyltransferase ESCO1; ECO1 homolog 1; establisment of cohesion 1 homolog 1
Map Location: 18 18 A2
EC Number: 2.3.1.-
Function: Acetyltransferase required for the establishment of sister chromatid cohesion and couple the processes of cohesion and DNA replication to ensure that only sister chromatids become paired together. In contrast to the structural cohesins, the deposition and establishment factors are required only during S phase. Acts by mediating the acetylation of cohesin component SMC3 (By similarity). {ECO:0000250}.
Similarity: Belongs to the acetyltransferase family. ECO subfamily. {ECO:0000305}.
Subcellular Location: Nucleus {ECO:0000250}. Chromosome {ECO:0000250}. Note=Nuclear at interphase, associated with chromosomes during mitosis. {ECO:0000250}.
Reactome pathways: Cell Cycle; Cell Cycle, Mitotic; Establishment of Sister Chromatid Cohesion; S Phase
GO function: metal ion binding (IEA); transferase activity, transferring acyl groups (IEA)
GO process: post-translational protein acetylation (IEA); regulation of DNA replication (ISS); sister chromatid cohesion (IEA)
GO component: chromatin (ISS); nucleus (IEA)
Domains: N-acetyltransferase ESCO, acetyl-transferase domain; N-acetyltransferase ESCO, zinc-finger; N-acetyltransferase ESCO1